Kinetic measurements of one enzymatic reaction
Homo sapiens: long-chain-aldehyde dehydrogenase (EC 1.2.1.48). Source: Human liver fatty aldehyde dehydrogenase: microsomal localization, purification, and biochemical characterization (PMID 9133646).
  forward direction; tissue liver; pH 9.8, 37 °C; Km(cis-9-Hexadecanal) 1.2e-05 M, Vmax 0.0006667 mol s^-1 g^-1, concentration(NAD+) 0.0015 M, Vmax/Km(cis-9-Hexadecanal) 55 l g^-1 s^-1, concentration(unknown compound) 0.005 mg/ml

Reaction: NAD+ + H2O + cis-9-Hexadecanal <-> NADH + H+ + cis-9-Hexadecanoic acid (SABIO-RK)
MetaNetX Reaction: MNXR132955